anthocyanin biosynthesis (pelargonidin 3-O-glucoside)

Organism: Arabidopsis thaliana
Source: AraCyc PMN 17

Identifier: PWY-7267
Pathway class: Anthocyanin Biosynthesis
Linked pathways: pelargonidin -> proanthocyanidins biosynthesis from flavanols; (2R,3S,4S)-leucopelargonidin -> proanthocyanidins biosynthesis from flavanols -> leucopelargonidin and leucocyanidin biosynthesis
References: PMID 12828368, 14561507, 16084717, 15282635, 11960739, 11820759, 11130659, 12376640, 11316805, 19673489, 11559107

Summary:
Supporting evidence for this pathway in Arabidopsis thaliana col: Enzyme(s) that catalyzes one or more of the key reactions in this pathway were predicted in Arabidopsis thaliana col. Summary from MetaCyc: General Background Anthocyanins are water-soluble, secondary plant products that constitute a major subgroup (about 15 to 20%) of flavonoids. Almost all vascular plants possess basic anthocyanins such as pelargonidin-3-O-glucoside (this pathway) and cyanidin-3-O-glucoside (anthocyanin biosynthesis) responsible for the red to magenta coloration of flowers and fruits and delphinidin-3-O-glucoside (anthocyanin biosynthesis (delphinidin 3-O-glucoside)) introducing blue tones to the floral organs of plants [PMID 11130659]. Anthocyanins play important roles as pigments of flowers and fruits in numerous plants across the plant kingdom to attract insects for pollination and act as protectants against UV-B irradiation [PMID 14561507]. They also exhibit anti-oxidant activities and therefore may serve as potential anticancer [PMID 16084717] and anti-arteriosclerosis compounds in human health [PMID 15282635] [PMID 12828368] [PMID 11960739]. Anthocyanines constitute biological active metabolites that also modulate inter-species relationships being intimately connected with the co-existence of plants with, e.g. insects, mammals, and birds [PMID 11820759]. About This Pathway As described for the biosynthesis of cyanidin- (see anthocyanin biosynthesis) and delphinidin-derived anthocyanins (see anthocyanin biosynthesis (delphinidin 3-O-glucoside)) pelargonidin-based pigments are built up in a series of two enzymes, the anthocyanidin synthase (ANS - synonym leucoanthocyanidin dioxygenase - LDOX) converting (2R,3S,4S)-leucopelargonidin to pelargonidin and the UDPG: flavonoid 3-O-glucosyltransferase (3-UGT) producing the first stable anthocyanin of this pathway, i.e. pelargonidin-3-O-β-D-glucoside (for a more comprehensive comment see - anthocyanin biosynthesis). The anthocyanidin synthase has been proposed to be a component of a macromolecular complex located at the endoplasmatic reticulum. In dependence on the enzymes involved in the complex (e.g. flavonoid 3',5'-hydroxylase) and their metabolic order the ANS is involved in the production of pelargonidin-derived pigments as found in strawberry [PMID 12376640] and recombinant petunia ANS expressed with 3-UGT in Escherichia coli [PMID 11316805]. However, specific data addressing this reaction with regard to kinetic parameter and substrate specificity remain to be reported. The flavonoid 3-O-glucosyltransferases involved in this pathway have been found to cover a broader spectrum of anthocyanidins. This is indicated by the occurrence of pelargonidin-3-O-β-D-glucoside in Vitis vinifera [PMID 19673489] and strawberry [PMID 11559107] representing species containing pelargonidin-derived anthocyanins.

Reaction steps:
1. (2R,3S,4S)-leucopelargonidin + 2-oxoglutarate + dioxygen => H+ + pelargonidin + succinate + CO2 + 2 H2O (EC 1.14.20.4; LEUCPEL-RXN)
   enzyme: anthocyanidin synthase, encoded by AT4G22880; evidence: PMID 9112784. Note: Cloned and characterized in [PMID 9112784] (cloning based on EST YAY780).
2. (4S)-2,3-dehydroleucopelargonidin + H+ => pelargonidin + H2O (RXN-18352; spontaneous)
3. UDP-α-D-glucose + pelargonidin => UDP + pelargonidin-3-O-β-D-glucoside + H+ (EC 2.4.1.115; PELUDP-RXN)
   enzyme: anthocyanidin 3-O-glucosyltransferase, encoded by UGT78D2 (AT5G17050); evidence: PMID 15807784, 17277900. Note: The At5g17050 gene has been found to encode a flavonoid 3-O-glucosyltransferase in Arabidopsis thaliana introducing a glucose group to the 3-position of the flavonoid C-ring. The gene was induced in response to plants overexpressing the PAP1 gene encoding an MYB transcription factor. Homozygote mutants bearing T-DNA insertions of the gene did not produce the protein and were found to contain significantly less anthocyanins than the wild type. The molecular function was confirmed by expressing recombinant proteins in E. coli. The enzyme accepted both anthocyanidins (cyanidin, pelargonidin and delphinidin) and flavonols (kaempferol, quercetin and myricetin) and converted them to the corresponding 3-O-glucosides. The enzyme also accepted flavonoids which have not been found in Arabidopsis (delphinidin, myricetin) [PMID 15807784]. The molecular function of At5g17050 as flavonoid/anthocyanin 3-O-glucosyltransferase was confirmed using the anthocyaninless1 (anl1) mutant of Arabidopsis which showed a dramatic loss of glucosylated anthocyanin. The gene At5g17050 was expressed in all tissues investigated such as rosette leaves, stems, flower buds and roots [PMID 17277900].

Genes (8): LDOX, UGT78D2, AT4G22870, AT2G18560, AT4G36770, AT2G18570, UGT78D3, AT5G17040
